Plasma lipoprotein assembly

Organism: Homo sapiens
Source: Reactome R-HSA-8963898; GO: plasma lipoprotein particle assembly (GO:0034377)

Part of: Lipoprotein metabolism
Sub-pathways:
- VLDL assembly
- HDL assembly
- Chylomicron assembly

Because of their hydrophobicity, lipids are found in the extracellular spaces of the human body primarily in the form of lipoprotein complexes. Chylomicrons form in the small intestine and transport dietary lipids to other tissues in the body. Very low density lipoproteins (VLDL) form in the liver and transport triacylglycerol synthesized there to other tissues of the body. High density lipoprotein (HDL) particles are formed primarily by the liver and shuttle several kinds of lipids between tissues and other lipoproteins (Vance & Vance 1990). The assembly of these three classses of lipoproteins is annotated here.
Evidence (PubMed): 2193819

Members (sub-pathways included) (19): A2M, ABCA1, APOA1, APOA2, APOA4, APOB, APOC1, APOC2, APOC3, APOC4, APOE, BMP1, MTTP, P4HB, PRKACA, PRKACB, PRKACG, SAR1B, ZDHHC8